FBXO48 (Homo sapiens): relations recorded in Comparative Toxicogenomics Database

FBXO48 is affected by (-)-epigallocatechin 3-gallate [PMID 22079256]; N(alpha)-methyl-L-tryptophan [PMID 31054353]; Resveratrol [PMID 23557933]; acrylamide [PMID 32763439]; aflatoxin B1 [PMID 27153756]; all-trans-retinoic acid [PMID 33167477]; aristolochic acid A [PMID 33212167]; bisphenol A [PMID 27685785]; cisplatin [PMID 27392435]; methylisothiazolinone [PMID 31629900]; niclosamide [PMID 36318118]; ozone [PMID 35430440]; potassium chromate [PMID 22079256]; sunitinib [PMID 31533062]; trichostatin A [PMID 28542535].